Soat1, sterol O-acyltransferase 1 (Rattus norvegicus)

Lipid-related gene in the LIPID MAPS Proteome Database (LMP012773). Gene ID 81782. UniProt O70536.

Synonyms: Acat-1;
Map Location: 13q21
EC Number: 2.3.1.26
Summary: catalyzes the conversion of free cholesterol and fatty acyl-CoA to cholesteryl esters; plays a role in cholesterol metabolism [RGD, Feb 2006]
Catalytic Activity: Acyl-CoA + cholesterol = CoA + cholesterol ester.
Function: Catalyzes the formation of fatty acid-cholesterol esters. Plays a role in lipoprotein assembly and dietary cholesterol absorption.
Similarity: Belongs to the membrane-bound acyltransferase family. Sterol o-acyltransferase subfamily
Subcellular Location: Endoplasmic reticulum membrane; Multi-pass membrane protein.
Subunit: May form homo- or heterodimers. Interacts with UBIAD1 (By similarity)
KEGG pathways: Steroid biosynthesis
GO function: cholesterol O-acyltransferase activity (IEA); sterol O-acyltransferase activity (IDA)
GO process: cholesterol metabolic process (TAS)
GO component: endoplasmic reticulum (IEA); integral component of membrane (IEA)
Domains: Membrane bound O-acyl transferase, MBOAT; Sterol O-acyltransferase, ACAT/DAG/ARE types